# nucleoside-specific channel-forming protein
KEGG ortholog K05517
Symbol: tsx

[Functional classification]
KEGG Orthology (KO) > Brite Hierarchies > Protein families: signaling and cellular processes > Transporters
Transporters > Other transporters > Pores ion channels

[Genes in model organisms]
Escherichia coli K-12 MG1655: tsx

[Cross-references]
COG: COG3248
TC: 1.B.10

[References]
Ye J and van den Berg B. Crystal structure of the bacterial nucleoside transporter Tsx. EMBO J 23:3187-95 (2004) PMID:15272310
Benz R et al. Characterization of the nucleoside-binding site inside the Tsx channel of Escherichia coli outer membrane. Reconstitution experiments with lipid bilayer membranes. Eur J Biochem 176:699-705 (1988) PMID:2458926
